protein N6,N6,N6-trimethyl-L-lysine,2-oxoglutarate:oxygen oxidoreductase
KEGG reaction R12460

[Equation]
Protein N6,N6,N6-trimethyl-L-lysine + 2-Oxoglutarate + Oxygen <=> Protein N6,N6-dimethyl-L-lysine + Succinate + Formaldehyde + CO2

[Compounds]
Oxygen (C00007, O2)
CO2 (C00011, CO2)
2-Oxoglutarate (C00026, C5H6O5)
Succinate (C00042, C4H6O4)
Formaldehyde (C00067, CH2O)
Protein N6,N6-dimethyl-L-lysine (C05545, C9H17N3O2R2)
Protein N6,N6,N6-trimethyl-L-lysine (C05546, C10H20N3O2R2)

[Substrate-product pairs]
Protein N6,N6-dimethyl-L-lysine / Protein N6,N6,N6-trimethyl-L-lysine (RC00496)

[Enzymes]
[histone H3]-trimethyl-L-lysine9 demethylase (EC 1.14.11.66)
[histone H3]-trimethyl-L-lysine4 demethylase (EC 1.14.11.67)
[histone H3]-trimethyl-L-lysine27 demethylase (EC 1.14.11.68)
[histone H3]-trimethyl-L-lysine36 demethylase (EC 1.14.11.69)

[Comment]
the first step of two-step reaction (see R12459, R12460+R09510)
the first step of three-step reaction (see R12461, R12460+R09510+R09511)

[Cross-references]
RHEA: 61955
